Biotin
Bos taurus, Comparative Toxicogenomics Database, MeSH D001710

Interactions in context:
- desthiobiotin inhibits the reaction [SLC5A6 results in increased uptake of Biotin] (PMID 16033951)
- Pantothenic Acid inhibits the reaction [SLC5A6 results in increased uptake of Biotin] (PMID 16033951)
- SLC5A6 results in increased uptake of Biotin (PMID 16033951)
- Sodium Chloride affects the reaction [SLC5A6 results in increased uptake of Biotin] (PMID 16033951)
